SynGO synapse annotation of Itgb1
GO-CAM causal activity model. Organism: Mus musculus.
Rationale: [Fig.1: "Effects of Sema3A or Sema7A knockdown in Purkinje cells on climbing fiber synapse elimination in olivo-cerebellar cocultures."] [Fig.2: "Postsynaptic Sema3A and Sema7A have opposite effects on climbing fiber synapse elimination in vivo."] [Fig.3: "Sema7A mediates synapse elimination downstream of mGluR1"] Fig.4: "Sema3A and Sema7A regulate synapse elimination through their receptors on climbing fibers.". Experimental description: - "Retrograde semaphorin signaling regulates synapse elimination in the developing mouse brain"

Annotated activities:
1. activity of Itgb1 [PMID 24831527]
   part of: regulation of synapse pruning (occurs in cerebellar climbing fiber to Purkinje cell synapse) [PMID 24831527]

Gene products: Itgb1